Organism: Homo sapiens
Source: PhosphoSitePlus regulatory sites

Modified sites with a known effect (2):
- K92 ubiquitylation: QTRVNAAkNKTGAAP | domain Ribosomal_L27A | function: protein degradation; protein stabilization; ubiquitination | note: MAR reduced ubiquitylation  increased stabilization and prevented ribosomal protein degradation | PMID 37481436
- K94 ubiquitylation: RVNAAKNkTGAAPII | domain Ribosomal_L27A | function: protein degradation; protein stabilization; ubiquitination | note: MAR reduced ubiquitylation  increased stabilization and prevented ribosomal protein degradation | PMID 37481436

Protein: RPL27A (ribosomal protein L27a)
Protein type: Ribosomal; Translation
UniProt: P46776
